Curated chemical-gene interactions, Comparative Toxicogenomics Database
Organism: Fundulus heteroclitus

Effects on cell and tissue processes:
- [sodium arsenite results in increased excretion] which results in increased transport of the compound, in Kidney Tubules, Proximal (PMID 36201872)

Compound: BODIPY-FL prazosin (MeSH C412306)
